Organism: Staphylococcus aureus (strain NCTC 8325 / PS 47)

Member: Acyl carrier protein, gene acpP (SAOUHSC_01201), UniProt Q2FZ51
  Location: Cytoplasm
  Function: Carrier of the growing fatty acid chain in fatty acid biosynthesis.
  Evidence for the pathway: by sequence model
Member: Beta-ketoacyl-[acyl-carrier-protein] synthase III, gene fabH (SAOUHSC_00920), UniProt Q2FZS0, EC 2.3.1.180
  malonyl-[ACP] + acetyl-CoA + H(+) = 3-oxobutanoyl-[ACP] + CO2 + CoA [RHEA:12080]
  Location: Cytoplasm
  Evidence for the pathway: by sequence model
Member: Enoyl-[acyl-carrier-protein] reductase [NADPH] FabI, gene fabI (SAOUHSC_00947), UniProt Q2FZQ3, EC 1.3.1.39
  a 2,3-saturated acyl-[ACP] + NADP(+) = a (2E)-enoyl-[ACP] + NADPH + H(+) [RHEA:22564] PMID:18335995
  Regulation: Inhibited by 1,4-disubstituted imidazoles, 1,4-benzodiazepine, naphthyridinone derivatives, triclosan and its diphenyl ether analgues.

Pathway: fatty acid biosynthesis (lipid metabolism) in Staphylococcus aureus (strain NCTC 8325 / PS 47).
